Carboxy-terminal domain RNA polymerase II polypeptide A small phosphatase 2 (gene CTDSP2, UniProt O14595, HMDBP11650, locus 12q14.1); also called Nuclear LIM interactor-interacting factor 2, Protein OS-4, Small C-terminal domain phosphatase 2, Small CTD phosphatase 2, NLI-interacting factor 2, SCP2

Organism: Homo sapiens
EC: 3.1.3.16
Specific function: Preferentially catalyzes the dephosphorylation of 'Ser-5' within the tandem 7 residues repeats in the C-terminal domain (CTD) of the largest RNA polymerase II subunit POLR2A. Negatively regulates RNA polymerase II transcription, possibly by controlling the transition from initiation/capping to processive transcript elongation. Recruited by REST to neuronal genes that contain RE-1 elements, leading to neuronal gene silencing in non-neuronal cells. May contribute to the development of sarcomas.

Reactions:
A phosphoprotein + Water = a protein + Phosphate (experimental data)

Associated metabolites:
Water; Phosphate

Gene Ontology:
Biological process: protein dephosphorylation; activation of signaling protein activity involved in unfolded protein response
Cellular component: nucleoplasm
Molecular function: CTD phosphatase activity; metal ion binding